Reaction: 2-deoxy-scyllo-inosamine:NAD+ oxidoreductase
KEGG reaction R08892

## Equation
2-Deoxy-scyllo-inosamine + NAD+ <=> 3-Amino-2,3-dideoxy-scyllo-inosose + NADH + H+

## Compounds
* NAD+ (C00003, C21H28N7O14P2)
* NADH (C00004, C21H29N7O14P2)
* H+ (C00080, H)
* 2-Deoxy-scyllo-inosamine (C17580, C6H13NO4)
* 3-Amino-2,3-dideoxy-scyllo-inosose (C17581, C6H11NO4)

## Substrate-product pairs
* NAD+ / NADH (RC00001)
* 2-Deoxy-scyllo-inosamine / 3-Amino-2,3-dideoxy-scyllo-inosose (RC00154)

## Pathways
* Neomycin, kanamycin and gentamicin biosynthesis (map00524)
* Biosynthesis of secondary metabolites (map01110)

## Enzymes
* 2-deoxy-scyllo-inosamine dehydrogenase (EC 1.1.1.329)

## Orthologs
* 2-deoxy-scyllo-inosamine dehydrogenase (neoA, kanK, K13548)

## Cross-references
* RHEA: 33886
